Pathway: hydrogen sulfide biosynthesis
Organism: Deinococcus deserti (strain DSM 17065 / CIP 109153 / LMG 22923 / VCD115)

Class: Sulfur metabolism

Sub-pathway: sulfite from sulfate
Step 1 of 3: Sulfate adenylyltransferase, gene sat (Deide_13930), UniProt C1CVW9, EC 2.7.7.4
  sulfate + ATP + H(+) = adenosine 5'-phosphosulfate + diphosphate [RHEA:18133]
  Evidence for the pathway: by sequence model
Step 2 of 3: Adenylyl-sulfate kinase, gene cysC (Deide_13910), UniProt C1CVW7, EC 2.7.1.25
  adenosine 5'-phosphosulfate + ATP = 3'-phosphoadenylyl sulfate + ADP + H(+) [RHEA:24152]
  Function: Catalyzes the synthesis of activated sulfate.
  Evidence for the pathway: by sequence model
